SIRT3 (sirtuin 3)
Homo sapiens, TRRUST v2

Content: regulatory links found by sentence-based text mining and checked by hand

Targets, direction not stated (1):
- FOXO3 (forkhead box O3): PMID 23665396
